Drug: Nemonapride (JAN/INN)
KEGG drug D01468
Also called: Emilace (TN)

Properties:
Formula: C21H26ClN3O2
Exact mass: 387.1714
Mol weight: 387.90

Efficacy:
Antipsychotic, Dopamine receptor antagonist

Targets:
DRD2

Pathways of the targets:
Neuroactive ligand-receptor interaction (hsa04080)
Dopaminergic synapse (hsa04728)

Metabolism:
Enzyme: CYP3A4

Class:
Neuropsychiatric agent
DG01478  Dopamine antagonist
DG01474  Dopamine D2-receptor antagonist
DG03200  Antipsychotic agent
DG01941  Benzamide antipsychotic
Metabolizing enzyme substrate
DG01633  CYP3A/CYP3A4 substrate
DG02913  CYP3A4 substrate

Classification:
Therapeutic category of drugs in Japan > 1  Agents affecting nervous system and sensory organs > 11  Agents affecting central nervous system > 117  Psychotropics > 1179  Others
Drug groups > Neuropsychiatric agent > DG01478  Dopamine antagonist > DG01474  Dopamine D2-receptor antagonist
Drug groups > Neuropsychiatric agent > DG03200  Antipsychotic agent > DG01941  Benzamide antipsychotic
Drug groups > Metabolizing enzyme substrate > DG01633  CYP3A/CYP3A4 substrate > DG02913  CYP3A4 substrate
Target-based classification of drugs > G Protein-coupled receptors > Rhodopsin family > Dopamine > DRD2
Drug metabolizing enzymes and transporters [br08309.html] > Drug metabolizing enzymes

Comment:
Benzamide derivative
Same as: C12915
Therapeutic category: 1179
Product: D01468<JP>

Cross-references:
CAS: 75272-39-8
PubChem: 7848531
ChEBI: 31899 64219
PDB-CCD: AQD[PDBj]
LigandBox: D01468
J-GLOBAL: J259.346G
